Gas2 (MGI:MGI:95657)
GO-CAM causal activity model. Organism: Mus musculus.

Annotated activities:
- Gas2 acts causally upstream of or within antral ovarian follicle growth [mutant phenotype: PMID 27734842]
- Gas2 acts causally upstream of or within basement membrane organization [mutant phenotype: PMID 27734842]
- Gas2 acts causally upstream of or within initiation of primordial ovarian follicle growth [mutant phenotype: PMID 27734842]
- Gas2 acts causally upstream of or within ovulation [mutant phenotype: PMID 27734842]
- Gas2 acts causally upstream of or within regulation of Notch signaling pathway [mutant phenotype: PMID 27734842]